Pathway figure: Identification and Characterisation of the Gene Cluster Governing Biosynthesis of the Anti‐Mycobacterial Antibiotic Acidomycin
Paper: Identification and Characterisation of the Gene Cluster Governing Biosynthesis of the Anti‐Mycobacterial Antibiotic Acidomycin. Anna Vignolle, et al. Microb Biotechnol. 2026 Apr;19(4). PMC13111796, F1

Caption: Streptomyces‐derived inhibitors of the biotin biosynthesis pathway in bacteria
